DNAJB2: innate immunity interactions
Curated in InnateDB. Organism: Homo sapiens.

DNAJB2 physically interacts with UBC (physical interaction). protein array, PMID 19285159; pull down, PMID 19285159; two hybrid, PMID 15936278